undecanoic acid
Homo sapiens, Comparative Toxicogenomics Database, MeSH C016173

Interactions in context:
- undecanoic acid inhibits the reaction [ADH5 protein results in increased reduction of S-Nitrosoglutathione] (PMID 19428350)
